Enzyme class EC 3.4.23.-: Hydrolases > Acting on peptide bonds (peptidases) > Aspartic endopeptidases

Members:

- EC 3.4.23.1: pepsin A. Preferential cleavage: hydrophobic, preferably aromatic, residues in P1 and P1' positions. Cleaves 1-Phe-|-Val-2, 4-Gln-|-His-5, 13-Glu-|-Ala-14, 14-Ala-|-Leu-15, 15-Leu-|-Tyr-16, 16-Tyr-|-Leu-17, 23-Gly-|-Phe-24, 24-Phe-|-Phe-25 and 25-Phe-|-Tyr-26 bonds in the B chain of insulin
- EC 3.4.23.2: pepsin B. Degradation of gelatin, little activity on hemoglobin. Specificity on B chain of insulin more restricted than that of pepsin A. Does not cleave 1-Phe-|-Val-2, 4-Gln-|-His-5 or 23-Gly-|-Phe-24
- EC 3.4.23.3: gastricsin. More restricted specificity than pepsin A, but shows preferential cleavage at Tyr-|-Xaa bonds. High activity on hemoglobin
- EC 3.4.23.4: chymosin. Broad specificity similar to that of pepsin A. Clots milk by cleavage of a single 104-Ser-Phe-|-Met-Ala-107 bond in kappa-chain of casein
- EC 3.4.23.5: cathepsin D. Specificity similar to, but narrower than, that of pepsin A. Does not cleave the 4-Gln-|-His-5 bond in B chain of insulin
- EC 3.4.23.6: Transferred entry: 3.4.21.103 (physarolisin), 3.4.23.18 (aspergillopepsin I), 3.4.23.19 (aspergillopepsin II), 3.4.23.20 (penicillopepsin), 3.4.23.21 (rhizopuspepsin), 3.4.23.22 (endothiapepsin), 3.4.23.23 (mucorpepsin), 3.4.23.24 (candidapepsin), 3.4.23.25 (saccharopepsin), 3.4.23.26 (rhodotorulapepsin), 3.4.23.28 (acrocylindropepsin) and 3.4.23.30 (pycnoporopepsin)
- EC 3.4.23.7: Transferred entry: 3.4.23.20 (penicillopepsin)
- EC 3.4.23.8: Transferred entry: 3.4.23.25 (saccharopepsin)
- EC 3.4.23.9: Transferred entry: 3.4.23.21 (rhizopuspepsin)
- EC 3.4.23.10: Transferred entry: 3.4.23.22 (endothiapepsin)
- EC 3.4.23.11: Deleted entry
- EC 3.4.23.12: nepenthesin. Similar to pepsin, but also cleaves on either side of Asp and at Lys-|-Arg
- EC 3.4.23.13: Deleted entry
- EC 3.4.23.14: Deleted entry
- EC 3.4.23.15: renin. Cleavage of Leu-|-Xaa bond in angiotensinogen to generate angiotensin I
- EC 3.4.23.16: HIV-1 retropepsin. Specific for a P1 residue that is hydrophobic, and P1' variable, but often Pro
- EC 3.4.23.17: pro-opiomelanocortin converting enzyme. Cleavage at paired basic residues in certain prohormones, either between them, or on the carboxyl side
- EC 3.4.23.18: aspergillopepsin I. Hydrolysis of proteins with broad specificity. Generally favors hydrophobic residues in P1 and P1', but also accepts Lys in P1, which leads to activation of trypsinogen. Does not clot milk
- EC 3.4.23.19: aspergillopepsin II. Preferential cleavage in B chain of insulin: 3-Asn-|-Gln-4, 13-Gly-|-Ala-14, and 26-Tyr-|-Thr-27
- EC 3.4.23.20: penicillopepsin. Hydrolysis of proteins with broad specificity similar to that of pepsin A, preferring hydrophobic residues at P1 and P1', but also cleaving 20-Gly-|-Glu-21 in the B chain of insulin. Clots milk, and activates trypsinogen
- EC 3.4.23.21: rhizopuspepsin. Hydrolysis of proteins with broad specificity similar to that of pepsin A, preferring hydrophobic residues at P1 and P1'. Clots milk and activates trypsinogen. Does not cleave 4-Gln-|-His-5, but does cleave 10-His-|-Leu-11 and 12-Val-|-Glu-13 in B chain of insulin
- EC 3.4.23.22: endothiapepsin. Hydrolysis of proteins with specificity similar to that of pepsin A, prefers hydrophobic residues at P1 and P1', but does not cleave 14-Ala-|-Leu-15 in the B chain of insulin or Z-Glu-Tyr. Clots milk
- EC 3.4.23.23: mucorpepsin. Hydrolysis of proteins, favoring hydrophobic residues at P1 and P1'. Clots milk. Does not accept Lys at P1, and hence does not activate trypsinogen
- EC 3.4.23.24: candidapepsin. Preferential cleavage at the carboxyl of hydrophobic amino acids, but fails to cleave 15-Leu-|-Tyr-16, 16-Tyr-|-Leu-17 and 24-Phe-|-Phe-25 of insulin B chain. Activates trypsinogen, and degrades keratin
- EC 3.4.23.25: saccharopepsin. Hydrolysis of proteins with broad specificity for peptide bonds. Cleaves -Leu-Leu-|-Val-Tyr- bond in a synthetic substrate. Does not act on esters of Tyr or Arg
- EC 3.4.23.26: rhodotorulapepsin. Specificity similar to that of pepsin A. Cleaves Z-Lys-|-Ala-Ala-Ala and activates trypsinogen
- EC 3.4.23.27: Transferred entry: 3.4.21.103 (physarolisin)
- EC 3.4.23.28: acrocylindropepsin. Preference for hydrophobic residue at P1 and P1'. Action on the B chain of insulin is generally similar to that of pepsin A, but it also cleaves 6-Leu-|-Cys(SO3H)-7, 21-Glu-|-Arg-22 and 3-Asn-|-Gln-4, although not 4-Gln-|-His-5
- EC 3.4.23.29: polyporopepsin. Milk clotting activity, broad specificity, but fails to cleave 15-Leu-|-Tyr-16 or 16-Tyr-|-Leu-17 of insulin B chain
- EC 3.4.23.30: pycnoporopepsin. Specificity similar to pepsin A, but narrower, cleaving only three bonds in the B chain of insulin: 14-Ala-|-Leu-15, 16-Tyr-|-Leu-17, and 24-Phe-|-Phe-25
- EC 3.4.23.31: scytalidopepsin A. Hydrolysis of proteins with specificity similar to that of pepsin A, but also cleaves 7-Cys(SO3H)-|-Gly-8 and 17-Leu-|-Val-18 in the B chain of insulin
- EC 3.4.23.32: scytalidopepsin B. Hydrolysis of proteins with broad specificity, cleaving 24-Phe-|-Phe-25, but not 15-Leu-|-Tyr-16 and 25-Phe-|-Tyr-26 in the B chain of insulin
- EC 3.4.23.33: Transferred entry: 3.4.21.101 (xanthomonalisin)
- EC 3.4.23.34: cathepsin E. Similar to cathepsin D, but slightly broader specificity
- EC 3.4.23.35: barrierpepsin. Selective cleavage of 6-Leu-|-Lys-7 bond in the pheromone alpha-mating factor
- EC 3.4.23.36: signal peptidase II. Release of signal peptides from bacterial membrane prolipoproteins. Hydrolyzes -Xaa-Yaa-Zaa-|-(S,diacylglyceryl)Cys-, in which Xaa is hydrophobic (preferably Leu), and Yaa (Ala or Ser) and Zaa (Gly or Ala) have small, neutral side chains
- EC 3.4.23.37: Transferred entry: 3.4.21.100 (sedolisin)
- EC 3.4.23.38: plasmepsin I. Hydrolysis of the 33-Phe-|-Leu-34 bond in the alpha-chain of hemoglobin, leading to denaturation of molecule
- EC 3.4.23.39: plasmepsin II. Hydrolysis of the bonds linking certain hydrophobic residues in hemoglobin or globin. Also cleaves small molecules substrates such as Ala-Leu-Glu-Arg-Thr-Phe-|-Phe(NO2)-Ser-Phe-Pro-Thr
- EC 3.4.23.40: phytepsin. Prefers hydrophobic residues Phe, Val, Ile, Leu, and Ala at P1 and P1', but also cleaves -Phe-|-Asp- and -Asp-|-Asp- bonds in 2S albumin from plant seeds
- EC 3.4.23.41: yapsin 1. Hydrolyzes various precursor proteins with Arg or Lys in P1, and commonly Arg or Lys also in P2. The P3 amino acid is usually non-polar, but otherwise additional basic amino acids are favorable in both non-prime and prime positions
- EC 3.4.23.42: thermopsin. Specificity similar to pepsin A, prefers bulky hydrophobic side-chains on either side of the scissible bond
- EC 3.4.23.43: prepilin peptidase. Typically cleaves a -Gly-|-Phe- bond to release an N-terminal, basic peptide of 5-8 residues from type IV prepilin, and then N-methylates the new N-terminal amino group, the methyl donor being S-adenosyl-L-methionine
- EC 3.4.23.44: nodavirus endopeptidase. Hydrolysis of an asparaginyl bond involved in the maturation of the structural protein of the virus, typically -Asn-|-Ala- or -Asn-|-Phe-
- EC 3.4.23.45: memapsin 1. Broad endopeptidase specificity. Cleaves Glu-Val-Asn-Leu-|-Asp-Ala-Glu-Phe in the Swedish variant of Alzheimer's amyloid precursor protein
- EC 3.4.23.46: memapsin 2. Broad endopeptidase specificity. Cleaves Glu-Val-Asn-Leu-|-Asp-Ala-Glu-Phe in the Swedish variant of Alzheimer's amyloid precursor protein
- EC 3.4.23.47: HIV-2 retropepsin. Endopeptidase for which the P1 residue is preferably hydrophobic
- EC 3.4.23.48: plasminogen activator Pla. Converts human Glu-plasminogen to plasmin by cleaving the 560-Arg-|-Val-561 peptide bond that is also hydrolyzed by the mammalian u-plasminogen activator and t-plasminogen activator. Also cleaves arginyl bonds in other proteins
- EC 3.4.23.49: omptin. Has a virtual requirement for Arg in the P1 position and a slightly less stringent preference for this residue in the P1' position, which can also contain Lys, Gly or Val
- EC 3.4.23.50: human endogenous retrovirus K endopeptidase. Processing at the authentic HIV-1 PR recognition site and release of the mature p17 matrix and the p24 capsid protein, as a result of the cleavage of the -SQNY-|-PIVQ- cleavage site
- EC 3.4.23.51: HycI peptidase. This enzyme specifically removes a 32-amino acid peptide from the C-terminus of the precursor of the large subunit of E.coli hydrogenase 3 by cleavage at the C-terminal side of Arg-537
- EC 3.4.23.52: preflagellin peptidase. Cleaves the signal peptide of 3 to 12 amino acids from the N-terminal of preflagellin, usually at Arg-Gly-|- or Lys-Gly-|-, to release flagellin
